EC 3.1.1.117: (4-O-methyl)-D-glucuronate---lignin esterase (BRENDA) (part 4 of 5)

Gandla, M.; Derba-Maceluch, M.; Liu, X.; Gerber, L.; Master, E.; Mellerowicz, E.; J๖nsson, L. Expression of a fungal glucuronoyl esterase in populus Effects on wood properties and saccharification efficiency (2015), Phytochemistry, 112, 210-220 .
Organisms: Phanerochaete carnosa, Phanerochaete carnosa HHB-10118-sp
Protein: PHACADRAFT_247750 (K5XDZ6) [Phanerochaete carnosa, Phanerochaete carnosa HHB-10118-sp]
Cloning: overexpression of a glucuronoyl esterase from Phanerochaete carnosa, PcGCE, in hybrid aspen (Populus tremula L. x tremuloides Michx.) on the wood composition and the saccharification efficiency. The recombinant enzyme, which is targeted to the plant cell wall using the signal peptide from hybrid aspen cellulase PttCel9B3, is constitutively expressed resulting in the appearance of glucuronoyl esterase activity in protein extracts from developing wood. Whereas PcGCE expression in hybrid aspen increases lignin deposition, the inhibitory effects of lignin are efficiently removed during acid pretreatment, and the extent of wood cellulose conversion during hydrolysis after acid pretreatment is improved in the transgenic lines possible due to reduced cell wall cross-links between cell wall biopolymers by PcGCE [Phanerochaete carnosa]
Names used: PcGCE [Phanerochaete carnosa]

Wood, S.J.; Li, X.L.; Cotta, M.A.; Biely, P.; Duke, N.E.; Schiffer, M.; Pokkuluri, P.R. Crystallization and preliminary X-ray diffraction analysis of the glucuronoyl esterase catalytic domain from Hypocrea jecorina (2008), Acta Crystallogr. Sect. F, 64, 255-257 .
Organisms: Trichoderma reesei
Protein: cip2 (G0RV93) (the sexual teleomorph of Trichoderma reese)
Substrates and products: methyl-4-O-methyl-D-glucuronate + H2O -> methanol + 4-O-methyl-D-glucuronate
Function: evolution (the enzyme is a member of the carbohydrate esterase family 15 (CE15))
Post-translational modification: glycoprotein (Cip2 contains a carbohydrate-binding module)
Subunits: the full-length Cip2 protein contains a carbohydrate-binding module, a linker and a catalytic domain
Crystal structure: purified isolated glucuronoyl esterase catalytic domain, sitting drop vapor diffusion method using 1.4 M sodium/potassium phosphate pH 6.9, equilibrating a mixture of 400 nl 25 mg/ml protein in 20 mM Tris, pH 7.5, with 400 nl screen solution over a reservoir of 0.2 ml screen solution, containing 27% w/v sucrose and 0.5 M NaBr for crystal 1, 27% w/v sucrose and 1.0 M NaBr for crystal 2, and 27% w/v sucrose only for crystal 3, the crystals belong to space group P212121, at 35°C, crystals typically form in 2-3 days and grow to full size in a week, X-ray diffraction structure determination and analysis at 1.95-2.50 A resolution
Cloning: gene cip2, recombinant expression of the isolated C-terminal domain (corresponding to amino acids 90-460) in Hypocrea jecorina cells, the protein is secreted into culture medium
Names used: Cip2; glucuronoyl esterase

Tang, J.; Long, L.; Cao, Y.; Ding, S. Expression and characterization of two glucuronoyl esterases from Thielavia terrestris and their application in enzymatic hydrolysis of corn bran (2019), Appl. Microbiol. Biotechnol., 103, 3037-3048 .
Organisms: Thermothielavioides terrestris, Thermothielavioides terrestris ATCC 38088, Thermothielavioides terrestris NRRL 8126
Protein: THITE_2117593 (G2R8B5), THITE_2055580 (G2RCM8) (THITE_2117593 (G2R8B5): Thielavia terrestris; THITE_2055580 (G2RCM8): Thielavia terrestris) [Thermothielavioides terrestris, Thermothielavioides terrestris ATCC 38088, Thermothielavioides terrestris NRRL 8126]
Substrates and products: methyl (4-nitrophenyl beta-D-glucopyranoside)uronate + H2O -> methanol + (4-nitrophenyl beta-D-glucopyranoside)uronate [Thermothielavioides terrestris, Thermothielavioides terrestris ATCC 38088, Thermothielavioides terrestris NRRL 8126]; methyl 4-O-methyl-D-glucuronate + H2O -> methanol + 4-O-methylglucuronic acid [Thermothielavioides terrestris, Thermothielavioides terrestris ATCC 38088, Thermothielavioides terrestris NRRL 8126]; the enzyme shows no activity with benzyl-D-glucuronate, and with 4-nitrophenyl acetate and 4-nitrophenyl butyrate. The specific activity of isozyme TtGE2 is relatively low compared to that of isozyme TtGE1. Glucuronic acid and monosaccharides such as arabinose, galactose, glucose, and xylose are not released from the autohydrolysis residues of corn bran when TtGE1 is used alone. Both glucuronic acid and monosaccharides are released from the autohydrolysis residues of corn bran when commercial xylanase is used alone. The release of glucuronic acid, arabinose, galactose, glucose, and xylose is increased by 9.2%, 92.6%, 58.8%, 43.5%, and 39.9%, respectively, when 1 mg TtGE1 is supplemented into the commercial xylanase during the enzymatic hydrolysis process compared to commercial xylanase alone. TtGE1 displays a better boosting effect on enzymatic hydrolysis than TtGE2 due to the higher catalytic activity of TtGE1 compared to TtGE2 [Thermothielavioides terrestris, Thermothielavioides terrestris ATCC 38088, Thermothielavioides terrestris NRRL 8126]; the enzyme shows no activity with benzyl-D-glucuronate, and with 4-nitrophenyl acetate and 4-nitrophenyl butyrate. The specific activity of isozyme TtGE2 is relatively low compared to that of isozyme TtGE1. Glucuronic acid and monosaccharides such as arabinose, galactose, glucose, and xylose are not released from the autohydrolysis residues of corn bran when TtGE2 is used alone. Both glucuronic acid and monosaccharides are released from the autohydrolysis residues of corn bran when commercial xylanase is used alone. The release of glucuronic acid, arabinose, galactose, glucose, and xylose is increased 4.0%, 51.9%, 54.8%, 36.3%, and 42.1%, respectively, when 1.5 mg TtGE2 is supplemented into the commercial xylanase during the enzymatic hydrolysis process compared to commercial xylanase alone. TtGE1 displays a better boosting effect on enzymatic hydrolysis than TtGE2 due to the higher catalytic activity of TtGE1 compared to TtGE2 [Thermothielavioides terrestris, Thermothielavioides terrestris ATCC 38088, Thermothielavioides terrestris NRRL 8126]
KM: Michaelis-Menten kinetics [Thermothielavioides terrestris]
Specific activity: 12.47 µmol/min/mg (purified recombinant isozyme TtGE2, pH 5.5, 55°C, substrate methyl (4-nitrophenyl beta-D-glucopyranoside)uronate) [Thermothielavioides terrestris]; 43.95 µmol/min/mg (purified recombinant isozyme TtGE1, pH 5.5, 55°C, substrate methyl (4-nitrophenyl beta-D-glucopyranoside)uronate) [Thermothielavioides terrestris]
Function: evolution (glucuronoyl esterases (GEs) belong to the family 15 of carbohydrate esterases (CE15)) [Thermothielavioides terrestris]; physiological function (glucuronoyl esterases are considered to play a unique role as accessory enzymes in lignocellulosic material biodegradation by cleaving the covalent ester linkage between 4-O-methyl-D-glucuronic acid (MeGlcA) and lignin in lignin-carbohydrate complexes (LCCs). A substantial increase in the release of monomeric sugars and glucuronic acid from autohydrolysis of corn bran is observed by the supplementing TtGEs into commercial xylanase, demonstrating that the TtGEs play a significant role in this degradation process) [Thermothielavioides terrestris]
Post-translational modification: glycoprotein (enzyme TtGE1 is N-glycosylated, and possesses three predicted N-glycosylation sites) [Thermothielavioides terrestris]; glycoprotein (enzyme TtGE2 is N-glycosylated, and possesses two predicted N-glycosylation sites) [Thermothielavioides terrestris]
Subunits: x * 50000, about, recombinant glycosylated enzyme, SDS-PAGE, x * 39000, recombinant deglycosylated enzyme, SDS-PAGE [Thermothielavioides terrestris]
pH optimum: 5 [Thermothielavioides terrestris]; 5.5 [Thermothielavioides terrestris]
pH range: 3.5-7 (over 50% of maximal activity within the range of pH 4.5-6.7, profile overview) [Thermothielavioides terrestris]; 4.5-6.5 (over 50% of maximal activity within this range, profile overview) [Thermothielavioides terrestris]
Temperature optimum: 45 °C [Thermothielavioides terrestris]; 55 °C [Thermothielavioides terrestris]
Temperature range: 30-60 °C (over 50% of maximal activity within this range, profile overview) [Thermothielavioides terrestris]; 42-60 °C (over 50% of maximal activity within this range, profile overview) [Thermothielavioides terrestris]
pH stability: 3-10 (purified isozyme TtGE1 is relatively stable at pH between 4.0 and 6.0, with approximately 60-80% activity remaining. The enzyme is almost inactivated after incubation for12 h at a range of pH 9-10, profile overview) [Thermothielavioides terrestris]; 3-10 (purified isozyme TtGE2 retains 60-80% of its initial activity after preincubation at pH 3.0-6.0 for 12 h, but the residue activity decreases rapidly when treated with alkaline buffers at pH 7.0-10.0) [Thermothielavioides terrestris]
Thermal stability: 35-55 °C (purified isozyme TtGE1 exhibits high stability at 35°C and 45°C, and over 90% of the initial activity is retained after 100 min of incubation residual activity of about 60% is retained after incubation at 55°C for 12 h) [Thermothielavioides terrestris]; 45-65 °C (purified isozyme TtGE2 is completely stable at 45°C and 55°C for 100 min, more than 70% of the initial activity is retained after 100 min of incubation at 65°C) [Thermothielavioides terrestris]
Cloning: gene THITE_2055580, phylogenetic tree, recombinant expression of His-tagged TtGE2 isozyme in Pichia pastoris strain GS115, subcloning in Escherichia coli strain DH5alpha [Thermothielavioides terrestris]; gene THITE_2117593, phylogenetic tree, recombinant expression of His-tagged TtGE1 isozyme in Pichia pastoris strain GS115, subcloning in Escherichia coli strain DH5alpha [Thermothielavioides terrestris]
Purification: recombinant His-tagged TtGE1 isozyme from Pichia pastoris strain GS115 by dialysis and nickel affinity chromatography [Thermothielavioides terrestris]; recombinant His-tagged TtGE2 isozyme from Pichia pastoris strain GS115 by dialysis and nickel affinity chromatography [Thermothielavioides terrestris]
Application: synthesis (Thermothielavioides terrestris glucoronoyl esterases TtGEs can be used as promising accessory enzymes to improve the hydrolysis efficiency of commercial enzymes in saccharification of lignocellulosic materials due to their thermophilic characteristics) [Thermothielavioides terrestris]
Names used: carbohydrate esterase family 15 protein (UniProt) [Thermothielavioides terrestris]; glucuronoyl esterase [Thermothielavioides terrestris]; THITE_2055580 [Thermothielavioides terrestris]; THITE_2117593 [Thermothielavioides terrestris]; TtGE1 [Thermothielavioides terrestris]; TtGE2 [Thermothielavioides terrestris]

Duranova, M.; Spanikova, S.; Woesten, H.A.; Biely, P.; de Vries, R.P. Two glucuronoyl esterases of Phanerochaete chrysosporium (2009), Arch. Microbiol., 191, 133-140 .
Organisms: Phanerodontia chrysosporium, Phanerodontia chrysosporium ATCC MYA-4764, Phanerodontia chrysosporium FGSC 9002, Phanerodontia chrysosporium RP-78
Protein: e_gw1.18.61.1 (P0CT87), e_gw1.11.1537.1 (P0CT88) (e_gw1.18.61.1 (P0CT87): Sporotrichum pruinosum; e_gw1.11.1537.1 (P0CT88): Sporotrichum pruinosum) [Phanerodontia chrysosporium, Phanerodontia chrysosporium ATCC MYA-4764, Phanerodontia chrysosporium FGSC 9002, Phanerodontia chrysosporium RP-78]
Substrates and products: 4-nitrophenyl-2-O-(methyl-4-O-methyl-alpha-D-glucopyranosyluronate)-beta-D-xylopyranoside + H2O -> ? [Phanerodontia chrysosporium, Phanerodontia chrysosporium ATCC MYA-4764, Phanerodontia chrysosporium FGSC 9002, Phanerodontia chrysosporium RP-78]; methyl-4-O-methyl-D-glucuronate + H2O -> methanol + 4-O-methyl-D-glucuronic acid [Phanerodontia chrysosporium, Phanerodontia chrysosporium ATCC MYA-4764, Phanerodontia chrysosporium FGSC 9002, Phanerodontia chrysosporium RP-78]; the substrate and the reaction product 4-O-methyl-D-glucuronic acid are visualized with N-(1-naphthyl)ethylenediamine dihydrochloride reagent [Phanerodontia chrysosporium, Phanerodontia chrysosporium ATCC MYA-4764, Phanerodontia chrysosporium FGSC 9002, Phanerodontia chrysosporium RP-78]
Specific activity: recombinant enzyme expressed in Aspergillus vadensis strain NW282 shows 0.036 U/ml activity, the enzyme expressed from Pycnoporus cinnabarinus strain BMR44 shows 0.417 U/ml, and the enzyme from Schizophyllum commune strain 4.8B 0.453 U/ml, at pH 6.0, 30°C [Phanerodontia chrysosporium]; recombinant enzyme expressed in Schizophyllum commune strain 4.8B shows 0.530 U/ml activity, at pH 6.0, 30°C [Phanerodontia chrysosporium]
Function: evolution (the amino acid sequence of GE1 is used to identify homologous genes in the genomes of twenty-four fungi. Approximately half of the genomes, both from ascomycetes and basidiomycetes, contain putative orthologues, but their presence cannot be assigned to any of fungal class or subclass. Comparison of the amino acid sequences of identified and putative glucuronoyl esterases to other types of carbohydrate esterases (CE) confirms that they form a separate family of CEs) [Phanerodontia chrysosporium]
pH optimum: 6 (assay at) [Phanerodontia chrysosporium]
Temperature optimum: 30 °C (assay at) [Phanerodontia chrysosporium]
Cloning: gene ge1 or e_gwh2.18.77.1, sequence analysis of the promoter region of gene ge1 reveals several putative regulatory sites, a TATA box is located -62 bp and a CCAAT-box -72 bp, upstream of ge1 translation initial site, sequence comparisons and phylogenetic analysis, functional recombinant heterologous expression of the extracellular glucuronoyl esterase in Aspergillus niger, Aspergillus vadensis strain NW282 (under control of the glucoamylase glaA promoter), Pycnoporus cinnabarinus strain BMR44 (under control of the GPD promoter), and Schizophyllum commune strain 4.8B (under control of the SC3 promoter), the enzyme expressed in Schizophyllum commune is secreted to the culture medium, the enzyme expressed in Aspergillus niger is inactive [Phanerodontia chrysosporium]; gene ge2 or fgenesh1_pg.C_scaffold_11000167, sequence analysis of the promoter region of gene ge2 reveals several putative regulatory sites, the ge2 promoter contains a TATA box at position -62, sequence comparisons and phylogenetic analysis, functional recombinant heterologous expression of the extracellular glucuronoyl esterase in Schizophyllum commune strain 4.8B, the enzyme is secreted to the culture medium [Phanerodontia chrysosporium]
Names used: 4-O-methyl-glucuronoyl methylesterase 1 [Phanerodontia chrysosporium]; 4-O-methyl-glucuronoyl methylesterase 2 [Phanerodontia chrysosporium]; GE1 [Phanerodontia chrysosporium]; Ge2 [Phanerodontia chrysosporium]; glucuronoyl esterase [Phanerodontia chrysosporium]; glucuronoyl methylesterase 1 [Phanerodontia chrysosporium]; glucuronoyl methylesterase 2 [Phanerodontia chrysosporium]

Krska, D.; Larsbrink, J. Investigation of a thermostable multi-domain xylanase-glucuronoyl esterase enzyme from Caldicellulosiruptor kristjanssonii incorporating multiple carbohydrate-binding modules (2020), Biotechnol. Biofuels, 13, 68 .
Organisms: Caldicellulosiruptor acetigenus
Substrates and products: allyl-D-glucuronate + H2O -> prop-2-en-1-ol + glucuronic acid; benzyl-D-glucuronate + H2O -> benzyl alcohol + D-glucuronic acid; methyl-D-glucuronate + H2O -> methanol + glucuronic acid (low activity); no activity is detected with methyl-D-galacturonate, indicating that CkGE15A has a strict preference for GlcA-derived esters
KM: 8.6 mM for benzyl-D-glucuronate (pH 7.5, 40°C); 18.5 mM for benzyl-D-glucuronate (pH 7.5, 22°C)
kcat: 0.0197 s-1 for benzyl-D-glucuronate (pH 7.5, 22°C); 0.0565 s-1 for benzyl-D-glucuronate (pH 7.5, 40°C)
kcat/KM: 0.0011 mM-1 s-1 for benzyl-D-glucuronate (pH 7.5, 22°C); 0.0066 mM-1 s-1 for benzyl-D-glucuronate (pH 7.5, 40°C)
Function: as there are no bacterial CBM1 modules, it is possible that the CBM9 modules present in CkXyn10C-GE15A are performing a similar function as the CBM1 modules would in fungal enzymes; physiological function (the thermostable, dual-function enzyme CkXyn10C-GE15A from the hyperthermophilic bacterium Caldicellulosiruptor kristjanssonii shows xylanase as well as glucuronoyl esterase activities. Although the enzyme domains are naturally linked together, when added separately to biomass, the expected boosting of the xylanase action is not seen. This lack of intramolecular synergy might suggest, that increased xylose release is not the main beneficial trait given by glucuronoyl esterases)
Localisation: cell wall (the enzyme is anchored to the cell wall by its C-terminal surface layer homology (SLH)-domains, overview)
Subunits: domain architecture of CkXyn10C-GE15A with ten domains: enzyme CkXyn10C-GE15A contains two distinct putative catalytic modules: a GH10 xylanase and a GE from CE15. In addition, two N-terminal CBM22 domains as well as three CBM9 domains sandwiched between the catalytic domains are predicted, as well as a cadherin-like domain and two surface layer homology (SLH) domains following the GE domain at the C-terminus
pH optimum: 7 (with benzyl-D-glucuronate)
Temperature optimum: 22-40 °C (assay at)
Temperature range: 22-40 °C (assay at, the activity at 40°C is about 6fold higher compared to 22°C)
Thermal stability: 72 °C (enzyme melting temperature)
Application: synthesis (due to its thermostability, enzyme CkXyn10C-GE15A is a promising candidate for industrial processes, with both catalytic domains exhibiting melting temperatures over 70°C. Of particular interest is the glucuronoyl esterase domain, as it represents the first studied thermostable enzyme displaying this activity)
Names used: CkXyn10C-GE15A; dual-function xylanase-glucuronoyl esterase enzyme; cf. EC 3.2.1.8; multi-domain xylanase-glucuronoyl esterase

Conacher, C.G.; Garcia-Aparicio, M.P.; Coetzee, G.; van Zyl, W.H.; Goergens, J.F. Scalable methanol-free production of recombinant glucuronoyl esterase in Pichia pastoris (2019), BMC Res. Notes, 12, 596 .
Organisms: Trichoderma reesei, Trichoderma reesei QM6a
Protein: cip2 (G0RV93) (Trichoderma reesei) [Trichoderma reesei, Trichoderma reesei QM6a]
Natural substrates and products: a 4-O-methyl-D-glucopyranuronate ester + H2O -> 4-O-methyl-D-glucuronic acid + an alcohol [Trichoderma reesei, Trichoderma reesei QM6a]
Variants: use of a constitutive PGAP-Pichia pastoris (glyceraldehyde-3-phosphate dehydrogenase promoter) expression system to produce Hypocrea jecorina glucuronoyl esterase (GE) at bioreactor scale: glycerol fed-batch fermentation kinetics of the recombinant enzyme, enzymatic yields, kinetics and productivity for bioreactor cultivations of recombinant Pichia pastoris at the end of the glycerol fed-batch stage, and comparisons to previous expression attempts, method evaluation, overview [Trichoderma reesei]
pH optimum: 5 (in vivo assay at) [Trichoderma reesei]
Temperature optimum: 30 °C (assay at) [Trichoderma reesei]
Cloning: recombinant expression in Pichia pastoris strain DSMZ 70382 (CBS704), the recombinant enzyme is secreted [Trichoderma reesei]
Application: biofuel production (glucuronoyl esterase (GE) has potential for production of biofuels and biomaterials in lignocellulose biorefineries. GE cleaves alkali-labile bonds from the lignincarbohydrate complexes at acidic pH. Removal of glucuronic acid branches from the hemicellulose significantly improved release of fermentable sugars for biofuels production) [Trichoderma reesei]
Names used: 4-O-methyl-glucuronoyl methylesterase (UniProt) [Trichoderma reesei]; glucuronoyl esterase [Trichoderma reesei]

Biely, P.; Malovikova, A.; Uhliarikova, I.; Li, X.L.; Wong, D.W. Glucuronoyl esterases are active on the polymeric substrate methyl esterified glucuronoxylan (2015), FEBS Lett., 589, 2334-2339 .
Organisms: Ruminococcus flavefaciens, Schizophyllum commune, Schizophyllum commune FGSC 9210, Schizophyllum commune H4-8, Trichoderma reesei, Trichoderma reesei QM6a
Protein: cesA (Q9RLB8) [Ruminococcus flavefaciens]; SCHCODRAFT_238770 (D8QLP9) [Schizophyllum commune, Schizophyllum commune FGSC 9210, Schizophyllum commune H4-8]; cip2 (G0RV93) (Trichoderma reesei) [Trichoderma reesei, Trichoderma reesei QM6a]
Natural substrates and products: 4-O-methyl-D-glucuronoxylan methyl ester + H2O -> 4-O-methyl-D-glucuronoxylan + methanol [Trichoderma reesei, Ruminococcus flavefaciens, Schizophyllum commune, Schizophyllum commune H4-8, Trichoderma reesei QM6a, Schizophyllum commune FGSC 9210]
Substrates and products: 4-nitrophenyl 2-O-(methyl-4-O-methyl-D-glucopyranosyluronate)-beta-D-xylopyranoside + H2O -> ? [Trichoderma reesei, Ruminococcus flavefaciens, Schizophyllum commune, Schizophyllum commune H4-8, Trichoderma reesei QM6a, Schizophyllum commune FGSC 9210]; substrate preparation, beechwood glucuronoxylan, isolated by alkaline extraction from delignified holocellulose, is converted to its methyl ester. 1H NMR spectra of glucuronoxylan methyl ester, overview [Trichoderma reesei, Schizophyllum commune, Schizophyllum commune H4-8, Trichoderma reesei QM6a, Schizophyllum commune FGSC 9210]; substrate preparation, beechwood glucuronoxylan, isolated by alkaline extraction from delignified holocellulose, is converted to its methyl ester. The deesterification of 4-O-methyl-D-glucuronosyl residues in both substrates proceeds at a similar rate, pointing to the same or a very similar specific activity of the enzyme for high and low molecular mass substrates. 1H NMR spectra of glucuronoxylan methyl ester, overview [Ruminococcus flavefaciens]
pH optimum: 6 (assay at) [Trichoderma reesei, Ruminococcus flavefaciens, Schizophyllum commune]
Temperature optimum: 25 °C (assay at) [Trichoderma reesei, Ruminococcus flavefaciens, Schizophyllum commune]
Cloning: gene cesA, recombinant expression of the C-terminal domain of a multidomain protein CesA in Escherichia coli strain BL21(DE3) [Ruminococcus flavefaciens]; recombinant enzyme expression in Pichia pastoris [Schizophyllum commune]
Names used: 4-O-methyl-glucuronoyl methylesterase (UniProt) [Schizophyllum commune]; glucuronoyl esterase [Trichoderma reesei, Ruminococcus flavefaciens, Schizophyllum commune]; cf. EC 3.1.1.72 [Ruminococcus flavefaciens]; multidomain esterase (UniProt) [Ruminococcus flavefaciens]; TRIREDRAFT_123940 (locus name) [Trichoderma reesei]

Vafiadi, C.; Topakas, E.; Biely, P.; Christakopoulos, P. Purification, characterization and mass spectrometric sequencing of a thermophilic glucuronoyl esterase from Sporotrichum thermophile (2009), FEMS Microbiol. Lett., 296, 178-184 .
Organisms: Thermothelomyces thermophilus, Thermothelomyces thermophilus ATCC 34628
Natural substrates and products: the enzyme hydrolyzes the ester linkage between the 4-O-methyl-D-glucuronic acid of glucuronoxylan and lignin alcohols [Thermothelomyces thermophilus, Thermothelomyces thermophilus ATCC 34628]
Substrates and products: 4-nitrophenyl 2-O-(methyl-4-O-methyl-alpha-D-glucopyranosyluronate)-beta-D-xylopyranoside + H2O -> methanol + 4-nitrophenyl 2-O-(4-O-methyl-alpha-D-glucopyranosyluronate)-beta-D-xylopyranoside [Thermothelomyces thermophilus, Thermothelomyces thermophilus ATCC 34628]
KM: 1.3 mM for 4-nitrophenyl 2-O-(methyl-4-O-methyl-alpha-D-glucopyranosyluronate)-beta-D-xylopyranoside (pH 6.0, 50°C) [Thermothelomyces thermophilus]
kcat: 0.808 s-1 for 4-nitrophenyl 2-O-(methyl-4-O-methyl-alpha-D-glucopyranosyluronate)-beta-D-xylopyranoside (pH 6.0, 50°C) [Thermothelomyces thermophilus]
kcat/KM: 0.622 mM-1 s-1 for 4-nitrophenyl 2-O-(methyl-4-O-methyl-alpha-D-glucopyranosyluronate)-beta-D-xylopyranoside (pH 6.0, 50°C) [Thermothelomyces thermophilus]
Function: evolution (enzyme StGE1 is a family 15 glucuronoyl esterase that shows the highest homology with the hypothetical glucuronoyl esterase CHGG_10774 (UniProt ID Q2GMN0) of Chaetomium globosum strain CBS 148.51) [Thermothelomyces thermophilus]; physiological function (the enzyme hydrolyzes the ester linkage between the 4-O-methyl-D-glucuronic acid of glucuronoxylan and lignin alcohols) [Thermothelomyces thermophilus]
Localisation: extracellular [Thermothelomyces thermophilus]
Post-translational modification: glycoprotein (StGE1 contains a noncatalytic carbohydrate-binding module) [Thermothelomyces thermophilus]
Subunits: x * 58000, SDS-PAGE [Thermothelomyces thermophilus]; StGE1 is a modular enzyme, peptide fragmentation fingerprint, and mass spectrometric analysis, amino acid sequence comparison [Thermothelomyces thermophilus]
Molecular weight: 27000 Da (gel filtration) [Thermothelomyces thermophilus]
pH optimum: 6 [Thermothelomyces thermophilus]
pH range: 3-9 (activity range, profile overview) [Thermothelomyces thermophilus]
Temperature optimum: 60 °C [Thermothelomyces thermophilus]
Temperature range: 40-70 °C (activity range, profile overview) [Thermothelomyces thermophilus]
pI: 6.7 (isoelectric focusing) [Thermothelomyces thermophilus]
pH stability: 8 (purified esterase, 6 h, 50°C, over 90% activity remaining at pH 8.0, 40% activity at pH 5.0 and pH 10.0, 20% at pH 11.0, and 10% at pH 4.0, inactivation after 6 h at pH 3.0) [Thermothelomyces thermophilus]
Thermal stability: 45-55 °C (purified esterase, 50% activity is retained after 430 and 286 min at 50°C and 55°C, and over 90% of maximal activity at 45°C after 6 h, inactivation after 6 h at 60°C) [Thermothelomyces thermophilus]
Purification: native extracellular enzyme 74fold from culture broth, by ultrafiltration, two different steps of anion exchange chromatography, again ultrafiltration, and two different steps of gel filtration, followed by hydrophobic interaction chromatography [Thermothelomyces thermophilus]
Names used: glucuronoyl esterase [Thermothelomyces thermophilus]; StGE1 [Thermothelomyces thermophilus]

Agger, J.W.; Busk, P.K.; Pilgaard, B.; Meyer, A.S.; Lange, L. A new functional classification of glucuronoyl esterases by peptide pattern recognition (2017), Front. Microbiol., 8, 309 .
Organisms: Armillaria fuscipes, Ganoderma lucidum, Wolfiporia cocos, Wolfiporia cocos MD-104
Protein: A0A4D6BT21 [Armillaria fuscipes]; WOLCODRAFT_23632 (P0CU53) [Wolfiporia cocos, Wolfiporia cocos MD-104]
Function: evolution (glucuronoyl esterases have been assigned to CAZymes family 15 of carbohydrate esterases, phylogenetic analysis, detailed overview) [Ganoderma lucidum, Wolfiporia cocos, Armillaria fuscipes]; usage of peptide pattern recognition (PPR) to identify putative CE15 enzymes [Ganoderma lucidum, Wolfiporia cocos, Armillaria fuscipes]
Cloning: DNA and amino acid sequence determination and analysis, peptide pattern recognition (PPR) analysis, phylogenetic analysis [Ganoderma lucidum, Wolfiporia cocos, Armillaria fuscipes]
Names used: 4-O-methyl-glucuronoyl methylesterase 1 (UniProt) [Wolfiporia cocos]; GE1 (UniProt) [Wolfiporia cocos]; glucuronoyl esterase [Ganoderma lucidum, Wolfiporia cocos, Armillaria fuscipes]; glucuronoyl esterase 1 (UniProt) [Wolfiporia cocos]

Mazurkewich, S.; Poulsen, J.N.; Lo Leggio, L.; Larsbrink, J. Structural and biochemical studies of the glucuronoyl esterase OtCE15A illuminate its interaction with lignocellulosic components (2019), J. Biol. Chem., 294, 19978-19987 .
Organisms: Opitutus terrae
Substrates and products: benzyl-D-glucuronate + H2O -> benzyl alcohol + D-glucuronic acid; methyl-D-galacturonate + H2O -> methanol + galacturonic acid; methyl-D-glucuronate + H2O -> methanol + glucuronic acid; the enzyme is active with the glucuronoxylan oligosaccharide (XUX). The oligosaccharide is produced from beech xylan and contains the 4-O-methyl-alpha-D-glucuronate moiety. Docking study, structure analysis of enzyme OtCE15A in complex with glucuronoxylooligosaccharide 23-(4-O-methyl-alpha-D-glucuronyl)-xylotriose (commonly referred to as XUX). The structure of the enzyme with the disaccharide xylobiose reveals a surface binding site that possibly indicates a recognition mechanism for long glucuronoxylan chains
KM: Michaelis-Menten kinetics; 0.184 mM for benzyl-D-glucuronate (mutant H408A, pH and temperature not specified in the publication); 0.502 mM for benzyl-D-glucuronate (mutant E290A/D356A, pH and temperature not specified in the publication); 1.69 mM for methyl-D-glucuronate (mutant L269Y, pH and temperature not specified in the publication); 1.86 mM for benzyl-D-glucuronate (mutant D356A, pH and temperature not specified in the publication); 2.03 mM for benzyl-D-glucuronate (mutant E290A, pH and temperature not specified in the publication); 2.77 mM for methyl-D-glucuronate (wild-type enzyme, pH and temperature not specified in the publication); 2.83 mM for benzyl-D-glucuronate (mutant S267A, pH and temperature not specified in the publication); 3.57 mM for benzyl-D-glucuronate (wild-type enzyme, pH and temperature not specified in the publication); 5.31 mM for methyl-D-galacturonate (wild-type enzyme, pH and temperature not specified in the publication); 11.9 mM for methyl-D-galacturonate (mutant L269Y, pH and temperature not specified in the publication)
kcat: 0.000983 s-1 for benzyl-D-glucuronate (mutant S267A, pH and temperature not specified in the publication); 0.00999 s-1 for benzyl-D-glucuronate (mutant H408A, pH and temperature not specified in the publication); 0.196 s-1 for benzyl-D-glucuronate (mutant E290A/D356A, pH and temperature not specified in the publication); 2.7 s-1 for methyl-D-galacturonate (mutant L269Y, pH and temperature not specified in the publication); 5.21 s-1 for benzyl-D-glucuronate (mutant D356A, pH and temperature not specified in the publication); 10.3 s-1 for benzyl-D-glucuronate (mutant E290A, pH and temperature not specified in the publication); 16.1 s-1 for methyl-D-glucuronate (mutant L269Y, pH and temperature not specified in the publication); 16.6 s-1 for benzyl-D-glucuronate (wild-type enzyme, pH and temperature not specified in the publication); 19 s-1 for methyl-D-glucuronate (wild-type enzyme, pH and temperature not specified in the publication); 28.8 s-1 for methyl-D-galacturonate (wild-type enzyme, pH and temperature not specified in the publication)
kcat/KM: 0.00035 mM-1 s-1 for benzyl-D-glucuronate (mutant S267A, pH and temperature not specified in the publication); 0.054 mM-1 s-1 for benzyl-D-glucuronate (mutant H408A, pH and temperature not specified in the publication); 0.23 mM-1 s-1 for methyl-D-galacturonate (mutant L269Y, pH and temperature not specified in the publication); 0.39 mM-1 s-1 for benzyl-D-glucuronate (mutant E290A/D356A, pH and temperature not specified in the publication); 2.8 mM-1 s-1 for benzyl-D-glucuronate (mutant D356A, pH and temperature not specified in the publication); 4.65 mM-1 s-1 for benzyl-D-glucuronate (wild-type enzyme, pH and temperature not specified in the publication); 5.07 mM-1 s-1 for benzyl-D-glucuronate (mutant E290A, pH and temperature not specified in the publication); 5.42 mM-1 s-1 for methyl-D-galacturonate (wild-type enzyme, pH and temperature not specified in the publication); 6.86 mM-1 s-1 for methyl-D-glucuronate (wild-type enzyme, pH and temperature not specified in the publication); 9.53 mM-1 s-1 for methyl-D-glucuronate (mutant L269Y, pH and temperature not specified in the publication)
Function: evolution (sequence analysis of CE15 has revealed that several members, such as OtCE15A from the soil bacterium Opitutus terrae, have acidic residues at both the canonical and noncanonical positions. OtCE15A is a member of the CE15 family and the alpha/beta-hydrolase superfamily. It features acidic residues at both the canonical and noncanonical positions (Glu290 and Asp356). The observation of CE15 members with acidic residues at both positions may implicate evolutionary transitions between the two positions that could affect interactions with substrates and/or products. All CE15 members contain a catalytic triad comprised of Ser-His-Glu/Asp, as found in other serine-type hydrolases); kinetic characterization of catalytic residue substitutions, structure, ligand interactions, and catalytic mechanism of catalytic OtCE15A variants in complex with GlcA and benzyl glucuronoate, structure analysis of OtCE15A S267A mutant in complex with methylgalacturonate and with the glucuronoxylan oligosaccharide XUX, overview; physiological function (enzyme OtCE15A, and likely most of the CE15 family, can utilize esters of glucuronoxylooligosaccharides supporting the proposal that these enzymes work on lignin-carbohydratecomplexes in plant biomass)
Variants: D356A (site-directed mutagenesis); E290A (site-directed mutagenesis); E290A/D356A (site-directed mutagenesis); H408A (site-directed mutagenesis of the catalytic His reduces kcat by 1700fold); L269Y (site-directed mutagenesis, the mutant shows altered kinetics and substrate specificity compared to wild-type); kinetic characterization of catalytic residue substitutions, structure, ligand interactions, and catalytic mechanism of catalytic OtCE15A variants in complex with GlcA and benzyl glucuronoate, overview; S267A (site-directed mutagenesis of the catalytic Ser reduces kcat by 17000fold, the S267A variant of OtCE15A is dramatically crippled)
Crystal structure: purified OtCE15A S267A mutant in complex with methylgalacturonate and in complex with the glucuronoxylan oligosaccharide XUX, X-ray diffraction structure determination analysis
Names used: glucuronoyl esterase; OtCE15A